iZ_1308: tRNA Charging
Organism: Escherichia coli O157:H7 str. EDL933
22 reactions and 23 genes.

reaction | equation | compartment | EC | gene rule | PMID
ARGTRS: Arginyl-tRNA synthetase | L-Arginine + ATP + TRNA(Arg) → AMP + L-Arginyl-tRNA(Arg) + Diphosphate | cytosol | 6.1.1.19 | argS [Z2929] | -
ALATRS: Alanyl-tRNA synthetase | L-Alanine + ATP + TRNA(Ala) → L-Alanyl-tRNA(Ala) + AMP + Diphosphate | cytosol | 6.1.1.7 | alaS [Z3999] | -
ASNTRS: Asparaginyl-tRNA synthetase | L-Asparagine + ATP + TRNA Asn → AMP + L-Asparaginyl-tRNA(Asn) + Diphosphate | cytosol | 6.1.1.22 | asnS [Z1278] | -
ASPTRS: Aspartyl-tRNA synthetase | L-Aspartate + ATP + TRNA(Asp) → AMP + L-Aspartyl-tRNA(Asp) + Diphosphate | cytosol | 6.1.1.12, 6.1.1.23 | aspS [Z2919] | -
CYSTRS: Cysteinyl-tRNA synthetase | ATP + L-Cysteine + TRNA(Cys) → AMP + L-Cysteinyl-tRNA(Cys) + Diphosphate | cytosol | 6.1.1.16, 6.1.1.15 | cysS [Z0681] | -
GLNTRS: Glutaminyl-tRNA synthetase | ATP + L-Glutamine + TRNA(Gln) → AMP + L-Glutaminyl-tRNA(Gln) + Diphosphate | cytosol | 6.1.1.18 | glnS [Z0827] | -
GLYTRS: Glycyl-tRNA synthetase | ATP + Glycine + TRNA(Gly) → AMP + Glycyl-tRNA(Gly) + Diphosphate | cytosol | 6.1.1.14 | glyS [Z4983] and glyQ [Z4984] | -
HISTRS: Histidyl-tRNA synthetase | ATP + L-Histidine + TRNA(His) → AMP + L-Histidyl-tRNA(His) + Diphosphate | cytosol | 6.1.1.21 | hisS [Z3777] | -
ILETRS: Isoleucyl-tRNA synthetase | ATP + L-Isoleucine + TRNA(Ile) → AMP + L-Isoleucyl-tRNA(Ile) + Diphosphate | cytosol | 6.1.1.5 | ileS [Z0030] | -
LEUTRS: Leucyl-tRNA synthetase | ATP + L-Leucine + TRNA(Leu) → AMP + L-Leucyl-tRNA(Leu) + Diphosphate | cytosol | 6.1.1.4 | leuS [Z0789] | -
LYSTRS: Lysyl-tRNA synthetase | ATP + L-Lysine + TRNA(Lys) → AMP + L-Lysine-tRNA (Lys) + Diphosphate | cytosol | 6.1.1.6 | lysS [Z4228] | -
METTRS: Methionyl-tRNA synthetase | ATP + L-Methionine + TRNA(Met) → AMP + L-Methionyl-tRNA (Met) + Diphosphate | cytosol | 6.1.1.10 | metG [Z3282] | -
FMETTRS: Methionyl-tRNA formyltransferase | 10-Formyltetrahydrofolate + L-Methionyl-tRNA (Met) → N-Formylmethionyl-tRNA + H+ + 5,6,7,8-Tetrahydrofolate | cytosol | 2.1.2.9 | fmt [Z4658] | -
PHETRS: Phenylalanyl-tRNA synthetase | ATP + L-Phenylalanine + TRNA(Phe) → AMP + L-Phenylalanyl-tRNA(Phe) + Diphosphate | cytosol | 6.1.1.20 | pheT [Z2742] and pheS [Z2743] | -
PROTRS: Prolyl-tRNA synthetase | ATP + L-Proline + TRNA(Pro) → AMP + Diphosphate + L-Prolyl-tRNA(Pro) | cytosol | 6.1.1.15 | proS [Z0206] | -
SERTRS: Seryl-tRNA synthetase | ATP + L-Serine + TRNA(Ser) → AMP + Diphosphate + L-Seryl-tRNA(Ser) | cytosol | 6.1.1.11 | serS [Z1239] | -
SERTRS2: Seryl-tRNA synthetase (selenocystein) | ATP + L-Serine + TRNA(SeCys) → AMP + Diphosphate + L-Seryl-tRNA(Sec) | cytosol | 6.1.1.11 | serS [Z1239] | -
SELCYSS: Selenocysteine synthase | Selenophosphate + L-Seryl-tRNA(Sec) → H+ + Phosphate + L-Selenocysteinyl-tRNA(Sec) | cytosol | 2.9.1.1 | selA [Z5012] | -
TRPTRS: Tryptophanyl-tRNA synthetase | ATP + TRNA(Trp) + L-Tryptophan → AMP + Diphosphate + L-Tryptophanyl-tRNA(Trp) | cytosol | 6.1.1.2 | trpS [Z4737] | -
TYRTRS: Tyrosyl-tRNA synthetase | ATP + TRNA(Tyr) + L-Tyrosine → AMP + Diphosphate + L-Tyrosyl-tRNA(Tyr) | cytosol | 6.1.1.1 | tyrS [Z2650] | -
VALTRS: Valyl-tRNA synthetase | ATP + TRNA(Val) + L-Valine → AMP + Diphosphate + L-Valyl-tRNA(Val) | cytosol | 6.1.1.9 | valS [Z5870] | -
THRTRS: Threonyl-tRNA synthetase | ATP + L-Threonine + TRNA(Thr) → AMP + Diphosphate + L-Threonyl-tRNA(Thr) | cytosol | 6.1.1.3 | thrS [Z2748] | -